Curated chemical-gene interactions, Comparative Toxicogenomics Database
Organism: Rattus norvegicus

The compound results in decreased expression of protein:
- Basp1, Cox6c, Gng2, Gng7, Nrgn, Uqcrq (PMID 22872059)

The compound results in increased expression of protein:
- Scg2 (PMID 22872059)

Compound: Cyanobacteria Toxins (MeSH D000087522)
